Subunit: AGO2
Organism: Homo sapiens

Complexes listed under this subunit:
- DICER1/hAgo2/PRKRA: PRKRA, AGO2, DICER1 [SIGNOR]
- TTP-AGO2 complex: ZFP36, AGO2 [CORUM, Compleat; PMID 15766526]
- DICER1-NCOA6-AGO2 complex: NCOA6, AGO2, DICER1 [CORUM, Compleat; PMID 15973356]
- AGO2-FXR1-TNF(alpha)ARE-RNP complex: FXR1, AGO2 [CORUM, Compleat; PMID 17382880]
- micro-ribonucleoprotein complex: TNRC6A, AGO2, AGO1 [Compleat; PMID 17932509, 17671087]
- AGO2 x3 [PDB; PDB:3lug, PDB:3luj, PDB:3lud, PDB:7ki3, PDB:7c6b, PDB:7d7u, PDB:3luk, PDB:3luh]
- RISC(DICER1/AGO2/TARBP2): TARBP2, AGO2, DICER1 [CORUM, Compleat, SIGNOR, hu.MAP2, hu.MAP3; PMID 16271387, 17507929]
- miRNA RISC complex, TNRC6B variant: AGO3, AGO4, AGO2, AGO1, TNRC6B [ComplexPortal; PMID 28781232, 14755292, 37169394]
- miRNA RISC complex, TNRC6C variant: AGO3, TNRC6C, AGO4, AGO2, AGO1 [ComplexPortal, hu.MAP3; PMID 28781232, 14755292, 37169394]
- miRNA RISC complex, TNRC6A variant: TNRC6A, AGO3, AGO4, AGO2, AGO1 [ComplexPortal; PMID 28781232, 14755292, 37169394; PDB:5w6v]